Pathway figure: Perspective of Vitamin D on suPAR-Related AKI in COVID-19
Paper: The Perspective of Vitamin D on suPAR-Related AKI in COVID-19. Tzu-Hsien Liao, et al. Int J Mol Sci. 2022 Sep;23(18):10725. PMC9500944, F3

Caption: SARS-CoV-2-infection-induced injury to the renal tubular cells. Patients with severe SARS-CoV-2 infection are more likely to have high suPAR levels. In renal tubular cells, suPAR can bind to integrin β6 and activate Rac1 leading to the formation of versican V1. suPAR also affects proximal tubular cells, altering mitochondrial respiration and inducing oxidative stress. Patients with severe SARS-CoV-2 infection are also more likely to use C3. The increased generation of C3a in severe COVID-19 is accompanied by the release of activated CD16+ cytotoxic T cells. C3a promotes the transcription of versican by activating the AKT/β-catenin pathway. Tubular cell-derived versican V1 induces proliferation and collagen synthesis by activating the CD44/Smad3 pathway in fibroblasts. Briefly, C3a and suPAR can drive versican V1 expression in tubular cells, which contributes to fibrosis of renal interstitial tissues.
